Reaction class: C1x-C2x:*-*:C2x+C7x-C2x+C7x; C2y-C1y:*-*:C1b+C2x+O7x-C1b+C2x+O7x
KEGG reaction class RC01109 (atom-type changes at the reaction centre, the different atoms and the matched atoms)

Substrate-product pairs
  2-Oxo-2,3-dihydrofuran-5-acetate / 2,5-Dihydro-5-oxofuran-2-acetate
  2-Oxo-2,3-dihydrofuran-5-acetate / (S)-5-Oxo-2,5-dihydrofuran-2-acetate

Reactions
  2,5-Dihydro-5-oxofuran-2-acetate <=> 2-Oxo-2,3-dihydrofuran-5-acetate (R04260)
  (S)-5-Oxo-2,5-dihydrofuran-2-acetate <=> 2-Oxo-2,3-dihydrofuran-5-acetate (R06990)

Pathways
  Benzoate degradation (rn00362)
  Metabolic pathways (rn01100)
  Microbial metabolism in diverse environments (rn01120)
  Degradation of aromatic compounds (rn01220)

Orthologs
  muconolactone D-isomerase [EC:5.3.3.4] (K03464)
